OS9: innate immunity interactions
Curated in InnateDB. Organism: Homo sapiens.

- ZPBP2 interacts with OS9 (physical association). anti tag coimmunoprecipitation, epithelial cell, embryonic kidney cell line, PMID 26186194